RHEA:63652: (7Z,10Z,13Z,16Z,19Z)-docosapentaenoyl-CoA + 2 Fe(II)-[cytochrome b5] + O2 + 2 H(+) = (4Z,7Z,10Z,13Z,16Z,19Z)-docosahexaenoyl-CoA + 2 Fe(III)-[cytochrome b5] + 2 H2O

Left side:
- (7Z,10Z,13Z,16Z,19Z)-docosapentaenoyl-CoA [(7Z,10Z,13Z,16Z,19Z)-docosapentaenoyl-CoA(4−)]: CHEBI:73870; formula C43H64N7O17P3S, charge -4; SMILES CC/C=C\C/C=C\C/C=C\C/C=C\C/C=C\CCCCCC(=O)SCCNC(=O)CCNC(=O)[C@H](O)C(C)(C)COP(=O)([O-])OP(=O)([O-])OC[C@H]1O[C@@H](n2cnc3c(N)ncnc32)[C@H](O)[C@@H]1OP(=O)([O-])[O-]
- O2 [dioxygen]: CHEBI:15379; formula O2, charge 0; SMILES O=O
- 2 x Fe(II)-[cytochrome b5]: GENERIC:10438; reactive part Fe(2+) (CHEBI:29033)
- 2 x H(+) [hydron]: CHEBI:15378; formula H, charge 1; SMILES [H+]
Right side:
- (4Z,7Z,10Z,13Z,16Z,19Z)-docosahexaenoyl-CoA [(4Z,7Z,10Z,13Z,16Z,19Z)-docosahexaenoyl-CoA(4−)]: CHEBI:74298; formula C43H62N7O17P3S, charge -4; SMILES CC/C=C\C/C=C\C/C=C\C/C=C\C/C=C\C/C=C\CCC(=O)SCCNC(=O)CCNC(=O)[C@H](O)C(C)(C)COP(=O)([O-])OP(=O)([O-])OC[C@H]1O[C@@H](n2cnc3c(N)ncnc32)[C@H](O)[C@@H]1OP(=O)([O-])[O-]
- 2 x Fe(III)-[cytochrome b5]: GENERIC:10439; reactive part Fe(3+) (CHEBI:29034)
- 2 x H2O [water]: CHEBI:15377; formula H2O, charge 0; SMILES O
Reaction SMILES (left to right): CC/C=C\C/C=C\C/C=C\C/C=C\C/C=C\CCCCCC(=O)SCCNC(=O)CCNC(=O)[C@H](O)C(C)(C)COP(=O)([O-])OP(=O)([O-])OC[C@H]1O[C@@H](N2C=NC3=C2N=CN=C3N)[C@H](O)[C@@H]1OP(=O)([O-])[O-].[Fe+2].[Fe+2].O=O.[H+].[H+]>>CC/C=C\C/C=C\C/C=C\C/C=C\C/C=C\C/C=C\CCC(=O)SCCNC(=O)CCNC(=O)[C@H](O)C(C)(C)COP(=O)([O-])OP(=O)([O-])OC[C@H]1O[C@@H](N2C=NC3=C2N=CN=C3N)[C@H](O)[C@@H]1OP(=O)([O-])[O-].[Fe+3].[Fe+3].[H]O[H].[H]O[H]
Status: approved, chemically balanced.
Specific form of: (7Z,10Z,13Z,16Z,19Z)-docosapentaenoyl-CoA + AH2 + O2 = (4Z,7Z,10Z,13Z,16Z,19Z)-docosahexaenoyl-CoA + A + 2 H2O (RHEA:39295); a (7Z,10Z,13Z,16Z,19Z)-docosapentaenoyl derivative + 2 Fe(II)-[cytochrome b5] + O2 + 2 H(+) = a (4Z,7Z,10Z,13Z,16Z,19Z)-docosahexaenoyl derivative + 2 Fe(III)-[cytochrome b5] + 2 H2O (RHEA:63708)

Enzymes curated in Swiss-Prot (1 proteins, 1 organisms):
- Siganus canaliculatus (White-spotted spinefoot) (Chaetodon canaliculatus): fad2, Acyl-CoA Delta-4 desaturase (D8X2C5; physiological direction left-to-right; experimental; PMID:20826444)

Literature: PMID:20826444
